Tricarboxylic acid cycle in Pseudomonas putida (strain W619)

Class: Carbohydrate metabolism

Sub-pathway: succinate from succinyl-CoA (ligase route)
Step 1 of 1: Succinate--CoA ligase [ADP-forming] subunit beta, gene sucC (PputW619_3509), UniProt B1JAV3, EC 6.2.1.5
  succinyl-CoA + ADP + phosphate => succinate + ATP + CoA [RHEA:17661]
  succinyl-CoA + GDP + phosphate => GTP + succinate + CoA [RHEA:22120]
  Cofactors: Mg(2+)
  Function: Succinyl-CoA synthetase functions in the citric acid cycle (TCA), coupling the hydrolysis of succinyl-CoA to the synthesis of either ATP or GTP and thus represents the only step of substrate-level phosphorylation in the TCA. The beta subunit provides nucleotide specificity of the enzyme and binds the substrate succinate, while the binding sites for coenzyme A and phosphate are found in the alpha subunit.
  Evidence for the pathway: by sequence model
